One subsystem of iECBD_1354, a genome-scale metabolic model of Escherichia coli 'BL21-Gold(DE3)pLysS AG': 6 reactions and 3 genes.

reaction | equation | compartment | EC | gene rule | PMID
Glucosyltransferase I LPS R1 core synthesis | R1 glucosyl inner core oligosaccharide lipid A with laurate + UDPglucose => R1 glucosyl glucosyl inner core oligosaccharide lipid A with laurate + H+ + UDP | cytosol | - | ECBD_0103 | -
Galactosyltransferase II  LPS R1 core synthesis | R1 galactosyl glucosyl glucosyl glucosyl inner core oligosaccharide lipid A with laurate + UDPgalactose => Core oligosaccharide lipid A with laurate + H+ + UDP | cytosol | - | ECBD_0102 | -
LPS heptose kinase II  LPS core synthesis | ATP + Heptosyl phospho heptosyl heptosyl kdo2 lipidA with laurate => ADP + H+ + R1 inner core oligosaccharide lipid A E coli with laurate | cytosol | - | ECBD_0101 | -
LPS heptose kinase II  LPS core synthesis | ATP + Heptosyl-phospho-heptosyl-heptosyl-kdo2-lipidA => ADP + H+ + R1 inner core oligosaccharide lipid A E coli | cytosol | - | ECBD_0101 | -
Glucosyltransferase I LPS R1 core synthesis | R1 glucosyl inner core oligosaccharide lipid A + UDPglucose => R1 glucosyl glucosyl inner core oligosaccharide lipid A + H+ + UDP | cytosol | - | ECBD_0103 | -
Galactosyltransferase II  LPS R1 core synthesis | R1 galactosyl glucosyl glucosyl glucosyl inner core oligosaccharide lipid A + UDPgalactose => Core oligosaccharide lipid A + H+ + UDP | cytosol | - | ECBD_0102 | -

Genes: ECBD_0103, ECBD_0102, ECBD_0101

Subsystem: Lipopolysaccharide Biosynthesis,  Recycling